Reaction: Cidofovir <-> Cidofovir (SABIO-RK)

Homo sapiens:
  - Cidofovir => Cidofovir; recombinant; pH 7.6, 18 °C; concentration(Cidofovir) 1e-05 to 0.0004 M, Km(Cidofovir) 4.6e-05 M
Rattus norvegicus:
  - Cidofovir => Cidofovir; recombinant; pH 7.6, 18 °C; concentration(Cidofovir) 5e-05 to 0.001 M, Km(Cidofovir) 0.000238 M